TIMM50: pathway-derived functional interactions
Reactome functional interaction network. Organism: Homo sapiens.

TIMM50 is acted on by [catalysis] PMPCA, PMPCB.
TIMM50 is functionally linked, without direction, to [same complex, shared input] NDUFB8, OTC.
TIMM50 is functionally linked, without direction, to [same complex] DNAJC19, GRPEL1, GRPEL2, HSPA9, PAM16, TIMM17A, TIMM17B, TIMM21, TIMM23, TIMM44.